Caption: Association of the mTOR signaling pathway with cancer, diabetes and aging: Illustrative depiction of the interplay and functional relevance of mTOR signalling in cancer, diabetes and aging
Paper: Polyploidy and mTOR signaling: a possible molecular link. Debopriya Choudhury, et al. Cell Commun Signal. 2024;22(NA). PMC10976710, F2
Pathway figure: Polyploidy and mTOR signaling: a possible molecular link
